ATP synthase subunit a (gene ATP6, UniProt Q3L5Q7, BMDBP00761)

Organism: Bos taurus
Type: enzyme
General function: Energy production and conversion

Associated metabolites
Hydrogen